MNXR179767: UDP-glucoronosyl/UDP-glucosyl transferase family protein

Reaction: UDP + Mirtillin = UDP-alpha-D-glucose + Delphinidin
Not balanced or not checked.
Compounds:
- UDP (MNXM1102128; chebi:58223), C9H11N2O12P2, charge -3, SMILES O=C1C=CN([C@@H]2O[C@H](COP(=O)([O-])OP(=O)([O-])[O-])[C@@H](O)[C@H]2O)C(=O)N1
- Mirtillin (MNXM1368205; seedM:cpd08920), C21H20O12, charge 0, SMILES O=C1C=C(O)C=C2OC(C3=CC(O)=C(O)C(O)=C3)=C(O[C@@H]3O[C@H](CO)[C@@H](O)[C@H](O)[C@H]3O)C=C12
- UDP-alpha-D-glucose (MNXM1364019; chebi:58885), C15H22N2O17P2, charge -2, SMILES O=C1C=CN([C@@H]2O[C@H](COP(=O)([O-])OP(=O)([O-])O[C@H]3O[C@H](CO)[C@@H](O)[C@H](O)[C@H]3O)[C@@H](O)[C@H]2O)C(=O)N1
- Delphinidin (MNXM722363; seedM:cpd29838)
EC numbers: 2.4.1.91 (flavonol 3-O-glucosyltransferase)

The same reaction in each source database:
- ModelSEED rxn31376 (UDP-glucoronosyl/UDP-glucosyl transferase family protein; R_R06536_c): UDP-glucose + Delphinidin = UDP + Mirtillin
